Pathway figure: Ten simple rules to create biological network figures for communication
Paper: Ten simple rules to create biological network figures for communication. G. Elisabeta Marai, et al. PLoS Comput Biol. 2019 Sep;15(9):e1007244. PMC6762067, F1
Text mining of the figure suggests these Homo sapiens genes: EGF, F2, 108348018, NRAS, UBB, PRKCZ, INS, ARAF, HDGF, APP, ARC, EGFR, SPRY2, NDN

Caption: Two representations of proteins involved in GBM. The left image (A) shows a curated cancer signaling pathway taken from the TCGA's original Mondrian plugin to Cytoscape (Cytoscape Consortium; https://cytoscape.org/). The node color represents the overall variance of expression across a set of patients, and the lines and arrows represent the function of the interactions between the proteins. In the right image (B), a PPI network was created using the Cytoscape stringApp and annotated with data downloaded from TCGA. The colors represent the fold change for subtype 3 of GBM, the node sizes vary with the number of mutations, and the edges represent functional associations. GBM, glioblastoma multiforme; PPI, protein–protein interaction.
